A drug group

The drug group described above: Thebacon
KEGG drug group DG01079

## Members
  D07386  Thebacon (INN)
  D08579  Thebacon hydrochloride

## Comment
  ATC code: R05DA10
